Reaction: NADH + CO2 + H(+) + 2-Oxo-9-methylthiononanoic acid = 3-(6'-Methylthio)hexylmalic acid + NAD(+)
Mass and charge balanced.

The same reaction in each source database:
- KEGG: 3-(6'-Methylthio)hexylmalic acid + NAD+ <=> 2-Oxo-9-methylthiononanoic acid + CO2 + NADH + H+
- MetaCyc: 3-[(6'-methylsulfanyl)hexyl]malate + NAD+ => 9-(methylsulfanyl)-2-oxononanoate + CO2 + NADH
- ModelSEED: NAD + 3-(6'-Methylthio)hexylmalate = NADH + CO2 + 9-Methylthio-2-nonanoic acid

Names: 3-(6'-methylthio)hexylmalate:NAD+ oxidoreductase (decarboxylating); 3-isopropylmalate dehydrogenase
EC numbers: 1.1.1.-; 1.1.1.85 (3-isopropylmalate dehydrogenase)
Source identifiers: KEGG R08642, MetaCyc RXNQT-4174, ModelSEED rxn44279
MetaNetX MNXR112161
